Complex: Nav1.9 voltage-gated sodium channel complex, SCN2B-SCN3B variant
Organism: Homo sapiens
Complex Portal accession: CPX-8690
Assembly: Heterotrimer

Voltage-gated sodium (Nav) channel required for the initiation and transmission of electrical impulses and carries Na+ inward across an excitable membrane. SCN11A channels are found primarily in the central nervous system.

Properties: The heterotrimeric channel consists of a single pore-forming alpha subunit, a non-covalently linked beta1 or beta3 subunit, and a covalently disulfide-linked beta2 or beta4 subunit. The alpha-subunit has 24 transmembrane segments organized into four domains, each of which contains 6 segments (S1-S6). The first four segments (S1-S4) of each domain form the voltage-sensor domain, and S5, S6 and the pore-loop between them form the central pore through which Na+ ions travel down their electrochemical gradient. The intracellular ends of the four pore-lining S6 helices form an activation gate at the intracellular surface of the membrane whilst the loop connecting domains III and IV forms an inactivation gate.

Gene Ontology: voltage-gated sodium channel complex (GO:0001518); membrane depolarization during action potential (GO:0086010); voltage-gated sodium channel activity (GO:0005248)

Components:
SCN2B (Sodium channel regulatory subunit beta-2, UniProt O60939), 1 copy
SCN3B (Sodium channel regulatory subunit beta-3, UniProt Q9NY72), 1 copy
SCN11A (Sodium channel protein type 11 subunit alpha, UniProt Q9UI33), 1 copy

Disease: An instance of sensory peripheral neuropathy that is caused by an inherited modification of the individual's genome [MONDO:0015364].
Rhea reactions: RHEA:34963
Reactome: R-HSA-443632
Evidence: biological system reconstruction evidence based on paralogy evidence used in manual assertion (ECO:0005546)
References: PMID 22992729, PMID 22473783